Enzyme: NTRK2 (neurotrophic receptor tyrosine kinase 2)
Species: Homo sapiens
Database: iPTMnet

Substrates (phosphorylation sites) (5):
- TIAM1 (TIAM Rac1 associated GEF 1): Y829 (neXtProt); PMID 16801538
- NTRK2 (neurotrophic receptor tyrosine kinase 2): Y516 (HPRD); Y702 (HPRD); Y706 (HPRD); Y707 (HPRD); Y817 (HPRD); Y532 (HPRD); Y718 (HPRD); Y722 (HPRD); Y723 (HPRD); Y833 (HPRD); PMID 10533983
- CDK5 (cyclin dependent kinase 5): Y15 (neXtProt); PMID 17341134
- KCNA3 (potassium voltage-gated channel subfamily A member 3): Y161 (SIGNOR); Y162 (SIGNOR); Y163 (SIGNOR); PMID 19166614
- FRS3 (fibroblast growth factor receptor substrate 3): Y417 (HPRD); Y455 (HPRD); Y417 (SIGNOR); Y455 (SIGNOR); PMID 11432792
